Curated chemical-gene interactions, Comparative Toxicogenomics Database (part 13 of 15)
Organism: Homo sapiens

- the compound results in increased expression of and results in increased acetylation of TP53 protein (PMID 25281835)
- the compound results in increased phosphorylation of and results in increased localization of and results in increased activity of TP53 protein (PMID 20199942)
- [sodium the compound results in increased abundance of the compound] which results in decreased expression of TP63 mRNA (PMID 32076005)
- 1-methylpropyl-2-imidazolyl disulfide inhibits the reaction [the compound results in increased expression of TXN protein] (PMID 36343453)
- Auranofin inhibits the reaction [the compound results in increased expression of TXN protein] (PMID 36343453)
- Buthionine Sulfoximine inhibits the reaction [the compound results in increased expression of TXN protein] (PMID 36343453)
- [sodium the compound results in increased abundance of the compound] which results in increased expression of TXN mRNA (PMID 32076005)
- Melatonin inhibits the reaction [the compound results in increased expression of TXNIP protein] (PMID 36343453)
- ruscogenin inhibits the reaction [the compound results in increased expression of TXNIP protein] (PMID 36343453)
- benzyloxycarbonylleucyl-leucyl-leucine aldehyde inhibits the reaction [the compound results in increased degradation of TXNL1 protein] (PMID 19349280)
- the compound results in increased expression of and results in increased activity of TXNRD1 protein (PMID 36343453)
- Auranofin inhibits the reaction [the compound results in increased expression of and results in increased activity of TXNRD1 protein] (PMID 36343453)
- Buthionine Sulfoximine promotes the reaction [the compound results in increased activity of TXNRD1 protein] (PMID 36343453)
- [sodium the compound results in increased abundance of the compound] which results in increased expression of TXNRD1 mRNA (PMID 32076005)
- [sodium the compound results in increased abundance of the compound] which results in increased expression of UGT1A6 mRNA (PMID 32076005)
- Fulvestrant inhibits the reaction [the compound results in increased expression of VEGFA mRNA] (PMID 31646340)
- Arginine inhibits the reaction [H3B-120 inhibits the reaction [the compound results in increased expression of VIM protein]] (PMID 38703806)
- the compound promotes the reaction [[Ammonium Chloride results in increased abundance of Ammonia] which results in increased expression of VIM protein] (PMID 38703806)
- H3B-120 inhibits the reaction [the compound results in increased expression of VIM protein] (PMID 38703806)
- [sodium the compound results in increased abundance of the compound] which results in increased expression of VIM protein (PMID 24004609)
- the compound inhibits the reaction [Fulvestrant results in increased expression of WNT5A mRNA] (PMID 31646340)
- Sirolimus inhibits the reaction [the compound results in increased splicing of XBP1 mRNA] (PMID 22215663)
- [sodium the compound results in increased abundance of the compound] which results in decreased expression of ZMYM3 mRNA (PMID 38630284)
- [sodium the compound results in increased abundance of the compound] which affects the splicing of ZRANB2 mRNA (PMID 32274925)
- [sodium the compound results in increased abundance of the compound] which results in increased expression of ZRANB2 protein (PMID 32274925)

Effects on cell and tissue processes:
- the compound affects amino acid metabolic process, in Fetus, Lung, Cell Line (PMID 38703806)
- [the compound affects amino acid metabolic process] which results in increased abundance of Arginine, in Fetus, Lung, Cell Line (PMID 38703806)
- [the compound affects amino acid metabolic process] which results in increased abundance of Ornithine, in Fetus, Lung, Cell Line (PMID 38703806)
- [the compound affects amino acid metabolic process] which results in increased abundance of Proline, in Fetus, Lung, Cell Line (PMID 38703806)
- CPS1 protein affects the reaction [[the compound affects amino acid metabolic process] which results in increased abundance of Arginine], in Fetus, Lung, Cell Line (PMID 38703806)
- CPS1 protein affects the reaction [[the compound affects amino acid metabolic process] which results in increased abundance of Proline], in Fetus, Lung, Cell Line (PMID 38703806)
- H3B-120 inhibits the reaction [[the compound affects amino acid metabolic process] which results in increased abundance of Arginine], in Fetus, Lung, Cell Line (PMID 38703806)
- the compound affects ammonium homeostasis, in Fetus, Lung, Cell Line (PMID 38703806)
- [the compound affects ammonium homeostasis] which results in increased abundance of Ammonia, in Fetus, Lung, Cell Line, Extracellular Fluid (PMID 38703806)
- 2-(4-chlorophenoxy)-N-(4-(2-(4-chlorophenoxy)acetamido)cyclohexyl)acetamide inhibits the reaction [the compound results in increased apoptotic nuclear changes], in U937 Cells, Cell Nucleus (PMID 35964836)
- the compound results in increased apoptotic nuclear changes, in U937 Cells, Cell Nucleus (PMID 35964836)
- Cyclosporine inhibits the reaction [the compound results in increased apoptotic nuclear changes], in U937 Cells, Cell Nucleus (PMID 35964836)
- the compound results in increased apoptotic process, in Lung, Cell Line, Transformed (PMID 26677073)
- the compound results in increased apoptotic process, in Human Umbilical Vein Endothelial Cells (PMID 29596344)
- the compound results in increased apoptotic process, in Liver, Cell Line (PMID 37046073)
- Heparin inhibits the reaction [the compound results in increased apoptotic process], in Lung, Cell Line, Transformed (PMID 26677073)
- Thapsigargin promotes the reaction [the compound results in increased apoptotic process], in Lung, Cell Line, Transformed (PMID 26677073)
- [sodium the compound results in increased abundance of the compound] which results in increased autolysosome, in HaCaT Cells (PMID 31781319)
- [sodium the compound results in increased abundance of the compound] which results in increased autophagosome assembly, in HaCaT Cells (PMID 31781319)
- [sodium the compound results in increased abundance of the compound] which results in decreased autophagosome-lysosome fusion, in HaCaT Cells (PMID 31781319)
- the compound results in increased autophagy, in Hep G2 Cells (PMID 33097607)
- CREBBP protein affects the reaction [the compound results in increased autophagy], in Hep G2 Cells (PMID 33097607)
- EP300 protein affects the reaction [the compound results in increased autophagy], in Hep G2 Cells (PMID 33097607)
- [sodium the compound results in increased abundance of the compound] which results in decreased calmodulin-dependent protein phosphatase activity, in Jurkat Cells (PMID 22564430)
- [the compound co-treated with arsenic acid co-treated with Cacodylic Acid co-treated with arsenobetaine] results in decreased catalase activity, in Caco-2 Cells (PMID 39798443)
- [[the compound co-treated with arsenic acid co-treated with Cacodylic Acid co-treated with arsenobetaine] results in decreased catalase activity] which results in decreased activity of CAT protein, in Caco-2 Cells (PMID 39798443)
- NFE2L2 protein affects the reaction [[sodium the compound results in increased abundance of the compound] which results in increased cell-cell adhesion], in HaCaT Cells (PMID 31781319)
- [sodium the compound results in increased abundance of the compound] which results in increased cell-cell adhesion, in HaCaT Cells (PMID 31781319)
- [sodium the compound results in increased abundance of the compound] which results in increased cell-cell adhesion, in Epidermis, Keratinocytes, Cell Line, Transformed (PMID 32076005)
- SQSTM1 protein affects the reaction [[sodium the compound results in increased abundance of the compound] which results in increased cell-cell adhesion], in HaCaT Cells (PMID 31781319)
- U 0126 inhibits the reaction [[sodium the compound results in increased abundance of the compound] which results in increased cell-cell adhesion], in Epidermis, Keratinocytes, Cell Line, Transformed (PMID 32076005)
- MALAT1 mRNA affects the reaction [[[sodium the compound results in increased abundance of the compound] which results in increased cell-cell signaling via exosome] which results in decreased expression of MIR26B mRNA], in Hepatocytes, Cell Line (PMID 31513886)
- MALAT1 mRNA affects the reaction [[[sodium the compound results in increased abundance of the compound] which results in increased cell-cell signaling via exosome] which results in increased expression of ACTA2 protein], in Hepatocytes, Cell Line (PMID 31513886)
- MALAT1 mRNA affects the reaction [[[sodium the compound results in increased abundance of the compound] which results in increased cell-cell signaling via exosome] which results in increased expression of PCNA protein], in Hepatocytes, Cell Line (PMID 31513886)
- MALAT1 mRNA affects the reaction [[[sodium the compound results in increased abundance of the compound] which results in increased cell-cell signaling via exosome] which results in increased hepatic stellate cell proliferation], in Hepatocytes, Cell Line (PMID 31513886)
- MIR26B mRNA affects the reaction [MALAT1 mRNA affects the reaction [[[sodium the compound results in increased abundance of the compound] which results in increased cell-cell signaling via exosome] which results in increased expression of ACTA2 protein]], in Hepatocytes, Cell Line (PMID 31513886)
- MIR26B mRNA affects the reaction [MALAT1 mRNA affects the reaction [[[sodium the compound results in increased abundance of the compound] which results in increased cell-cell signaling via exosome] which results in increased expression of COL1A2 protein]], in Hepatocytes, Cell Line (PMID 31513886)
- MIR26B mRNA affects the reaction [MALAT1 mRNA affects the reaction [[[sodium the compound results in increased abundance of the compound] which results in increased cell-cell signaling via exosome] which results in increased expression of PCNA protein]], in Hepatocytes, Cell Line (PMID 31513886)
- MIR26B mRNA affects the reaction [MALAT1 mRNA affects the reaction [[[sodium the compound results in increased abundance of the compound] which results in increased cell-cell signaling via exosome] which results in increased hepatic stellate cell proliferation]], in Hepatocytes, Cell Line (PMID 31513886)
- [sodium the compound results in increased abundance of the compound] which results in increased cell-cell signaling via exosome, in Hepatocytes, Cell Line (PMID 31513886)
- [[sodium the compound results in increased abundance of the compound] which results in increased cell-cell signaling via exosome] which results in decreased expression of MIR26B mRNA, in Hepatocytes, Cell Line (PMID 31513886)
- [[sodium the compound results in increased abundance of the compound] which results in increased cell-cell signaling via exosome] which results in increased expression of ACTA2 protein, in Hepatocytes, Cell Line (PMID 31513886)
- [[sodium the compound results in increased abundance of the compound] which results in increased cell-cell signaling via exosome] which results in increased expression of COL1A2 protein, in Hepatocytes, Cell Line (PMID 31513886)
- [[sodium the compound results in increased abundance of the compound] which results in increased cell-cell signaling via exosome] which results in increased expression of PCNA protein, in Hepatocytes, Cell Line (PMID 31513886)
- [[sodium the compound results in increased abundance of the compound] which results in increased cell-cell signaling via exosome] which results in increased hepatic stellate cell activation, in Hepatocytes, Cell Line (PMID 31513886)
- [[sodium the compound results in increased abundance of the compound] which results in increased cell-cell signaling via exosome] which results in increased hepatic stellate cell proliferation, in Hepatocytes, Cell Line (PMID 31513886)
- [[sodium the compound results in increased abundance of the compound] which results in increased cell-cell signaling via exosome] which results in increased transport of MALAT1 mRNA, in Hepatocytes, Cell Line (PMID 31513886)
- the compound results in increased cell chemotaxis, in Mammary Glands, Human, Epithelial Cells, Cell Line, Transformed (PMID 38485781)
- NFE2L2 protein affects the reaction [[sodium the compound results in increased abundance of the compound] which results in increased cell chemotaxis], in HaCaT Cells (PMID 31781319)
- [sodium the compound results in increased abundance of the compound] which results in increased cell chemotaxis, in HaCaT Cells (PMID 31781319)
- SQSTM1 protein affects the reaction [[sodium the compound results in increased abundance of the compound] which results in increased cell chemotaxis], in HaCaT Cells (PMID 31781319)
- Acetylcysteine inhibits the reaction [the compound promotes the reaction [epigallocatechin gallate results in increased cell death]], in Brain, Microvessels, Endothelial Cells, Cells, Cultured (PMID 26375285)
- Acetylcysteine inhibits the reaction [epigallocatechin gallate promotes the reaction [the compound results in increased cell death]], in Human Umbilical Vein Endothelial Cells (PMID 26375285)
- Acetylcysteine inhibits the reaction [epigallocatechin gallate promotes the reaction [the compound results in increased cell death]], in Brain, Microvessels, Endothelial Cells, Cells, Cultured (PMID 26375285)
- the compound promotes the reaction [epigallocatechin gallate results in increased cell death], in Brain, Microvessels, Endothelial Cells, Cells, Cultured (PMID 26375285)
- the compound results in increased cell death, in Human Umbilical Vein Endothelial Cells (PMID 26375285)
- the compound results in increased cell death, in Brain, Microvessels, Endothelial Cells, Cells, Cultured (PMID 26375285)
- the compound results in increased cell death, in HeLa Cells (PMID 34390821)
- CAT protein inhibits the reaction [the compound promotes the reaction [epigallocatechin gallate results in increased cell death]], in Brain, Microvessels, Endothelial Cells, Cells, Cultured (PMID 26375285)
- CAT protein inhibits the reaction [epigallocatechin gallate promotes the reaction [the compound results in increased cell death]], in Human Umbilical Vein Endothelial Cells (PMID 26375285)
- CAT protein inhibits the reaction [epigallocatechin gallate promotes the reaction [the compound results in increased cell death]], in Brain, Microvessels, Endothelial Cells, Cells, Cultured (PMID 26375285)
- Cycloheximide inhibits the reaction [the compound results in increased cell death], in HeLa Cells (PMID 34390821)
- epigallocatechin gallate promotes the reaction [the compound results in increased cell death], in Human Umbilical Vein Endothelial Cells (PMID 26375285)
- epigallocatechin gallate promotes the reaction [the compound results in increased cell death], in Brain, Microvessels, Endothelial Cells, Cells, Cultured (PMID 26375285)
- pyrazolanthrone inhibits the reaction [the compound promotes the reaction [epigallocatechin gallate results in increased cell death]], in Brain, Microvessels, Endothelial Cells, Cells, Cultured (PMID 26375285)
- pyrazolanthrone inhibits the reaction [epigallocatechin gallate promotes the reaction [the compound results in increased cell death]], in Human Umbilical Vein Endothelial Cells (PMID 26375285)
- pyrazolanthrone inhibits the reaction [epigallocatechin gallate promotes the reaction [the compound results in increased cell death]], in Brain, Microvessels, Endothelial Cells, Cells, Cultured (PMID 26375285)
- TXN protein affects the reaction [the compound results in increased cell death], in HeLa Cells (PMID 34390821)
- the compound affects cell growth, in Mesenchymal Stem Cells (PMID 29596344)
- the compound results in decreased cell growth, in Human Umbilical Vein Endothelial Cells (PMID 29596344)
- [sodium the compound results in increased abundance of the compound] which affects cell growth, in Hep G2 Cells (PMID 23534459)
- Acetylcysteine inhibits the reaction [[sodium the compound results in increased abundance of the compound] which results in decreased cell migration], in Neural Stem Cells (PMID 31272005)
- Buthionine Sulfoximine promotes the reaction [[sodium the compound results in increased abundance of the compound] which results in decreased cell migration], in Neural Stem Cells (PMID 31272005)
- [sodium the compound results in increased abundance of the compound] which results in decreased cell migration, in Neural Stem Cells (PMID 31272005)
- the compound results in decreased cell population proliferation, in Cell Line, Tumor (PMID 23744399)
- the compound results in decreased cell population proliferation, in HEK293 Cells (PMID 24473123)
- the compound results in decreased cell population proliferation, in Lung, Cell Line, Transformed (PMID 26677073)
- the compound results in increased cell population proliferation, in Ureter, Epithelial Cells, Cell Line, Transformed (PMID 28444938)
- the compound results in increased cell population proliferation, in Bronchi, Epithelial Cells, Cell Line (PMID 35124418)
- the compound results in increased cell population proliferation, in Mammary Glands, Human, Epithelial Cells, Cell Line, Transformed (PMID 38485781)
- SQSTM1 protein affects the reaction [the compound results in increased cell population proliferation], in Mammary Glands, Human, Epithelial Cells, Cell Line, Transformed (PMID 38485781)
- Taurine inhibits the reaction [the compound results in decreased cell population proliferation], in Cell Line, Tumor (PMID 23744399)
- the compound results in decreased cell-substrate adhesion, in Bronchi, Epithelial Cells, Cell Line (PMID 35124418)
- NFE2L2 protein alternative form affects the reaction [the compound results in decreased cell-substrate adhesion], in Bronchi, Epithelial Cells, Cell Line (PMID 35124418)
- 2-(4-chlorophenoxy)-N-(4-(2-(4-chlorophenoxy)acetamido)cyclohexyl)acetamide inhibits the reaction [[the compound affects cellular calcium ion homeostasis] which results in increased abundance of Calcium], in U937 Cells, Cytosol (PMID 35964836)
- 2-(4-chlorophenoxy)-N-(4-(2-(4-chlorophenoxy)acetamido)cyclohexyl)acetamide inhibits the reaction [[the compound affects cellular calcium ion homeostasis] which results in increased abundance of Calcium], in U937 Cells, Mitochondria (PMID 35964836)
- 2-aminoethoxydiphenyl borate affects the reaction [[sodium the compound results in increased abundance of the compound] which affects cellular calcium ion homeostasis], in HeLa Cells (PMID 34453993)
- 2-aminoethoxydiphenyl borate affects the reaction [[sodium the compound results in increased abundance of the compound] which affects cellular calcium ion homeostasis], in U937 Cells (PMID 34453993)
- the compound affects cellular calcium ion homeostasis, in Lung, Cell Line, Transformed (PMID 26677073)
- the compound affects cellular calcium ion homeostasis, in U937 Cells, Cytosol (PMID 35964836)
- the compound affects cellular calcium ion homeostasis, in U937 Cells, Mitochondria (PMID 35964836)
- [the compound affects cellular calcium ion homeostasis] which results in increased abundance of Calcium, in U937 Cells, Cytosol (PMID 35964836)
- [the compound affects cellular calcium ion homeostasis] which results in increased abundance of Calcium, in U937 Cells, Mitochondria (PMID 35964836)
- [the compound co-treated with Caffeine] affects cellular calcium ion homeostasis, in U937 Cells, Cytosol (PMID 35964836)
- [the compound co-treated with Caffeine] affects cellular calcium ion homeostasis, in U937 Cells, Mitochondria (PMID 35964836)
- [[the compound co-treated with Caffeine] affects cellular calcium ion homeostasis] which results in increased abundance of Calcium, in U937 Cells, Cytosol (PMID 35964836)
- [[the compound co-treated with Caffeine] affects cellular calcium ion homeostasis] which results in increased abundance of Calcium, in U937 Cells, Mitochondria (PMID 35964836)
- Heparin inhibits the reaction [the compound affects cellular calcium ion homeostasis], in Lung, Cell Line, Transformed (PMID 26677073)
- Ryanodine affects the reaction [[sodium the compound results in increased abundance of the compound] which affects cellular calcium ion homeostasis], in HeLa Cells (PMID 34453993)
- Ryanodine affects the reaction [[sodium the compound results in increased abundance of the compound] which affects cellular calcium ion homeostasis], in U937 Cells (PMID 34453993)
- Ryanodine inhibits the reaction [[the compound affects cellular calcium ion homeostasis] which results in increased abundance of Calcium], in U937 Cells, Cytosol (PMID 35964836)
- Ryanodine inhibits the reaction [[the compound affects cellular calcium ion homeostasis] which results in increased abundance of Calcium], in U937 Cells, Mitochondria (PMID 35964836)
- Ryanodine inhibits the reaction [[[the compound co-treated with Caffeine] affects cellular calcium ion homeostasis] which results in increased abundance of Calcium], in U937 Cells, Cytosol (PMID 35964836)
- Ryanodine inhibits the reaction [[[the compound co-treated with Caffeine] affects cellular calcium ion homeostasis] which results in increased abundance of Calcium], in U937 Cells, Mitochondria (PMID 35964836)
- [sodium the compound results in increased abundance of the compound] which affects cellular calcium ion homeostasis, in HeLa Cells (PMID 34453993)
- [sodium the compound results in increased abundance of the compound] which affects cellular calcium ion homeostasis, in U937 Cells (PMID 34453993)
- Thapsigargin promotes the reaction [the compound affects cellular calcium ion homeostasis], in Lung, Cell Line, Transformed (PMID 26677073)
- 2-(4-chlorophenoxy)-N-(4-(2-(4-chlorophenoxy)acetamido)cyclohexyl)acetamide inhibits the reaction [the compound results in decreased cellular metabolic process], in U937 Cells (PMID 35964836)
- 4,6-dimorpholino-N-(4-nitrophenyl)-1,3,5-triazin-2-amine affects the reaction [SQSTM1 protein affects the reaction [the compound results in increased cellular metabolic process]], in Mammary Glands, Human, Epithelial Cells, Cell Line, Transformed (PMID 38485781)
- [Arsenic Trioxide results in increased abundance of the compound] which results in decreased cellular metabolic process, in Neuroglia, Cell Line, Tumor (PMID 23968587)
- [Arsenic Trioxide results in increased abundance of the compound] which results in decreased cellular metabolic process, in Neuroglia, Cell Line, Tumor, Spheroids, Cellular (PMID 23968587)
- [the compound co-treated with arsenic acid co-treated with Cacodylic Acid co-treated with arsenobetaine] results in decreased cellular metabolic process, in Caco-2 Cells (PMID 39798443)
- [the compound co-treated with Selenomethionine] results in decreased cellular metabolic process, in Hepatocytes, Cell Line (PMID 34678219)
- [the compound co-treated with selenomethylselenocysteine] results in decreased cellular metabolic process, in Hepatocytes, Cell Line (PMID 34678219)
- [the compound co-treated with tetrandrine] results in decreased cellular metabolic process, in Blood Cells (PMID 31934280)
- the compound results in decreased cellular metabolic process, in Brain, Cell Line, Tumor (PMID 34929507)
- the compound results in decreased cellular metabolic process, in Hepatocytes, Cell Line (PMID 34678219)
- the compound results in decreased cellular metabolic process, in Bronchi, Epithelial Cells, Cell Line (PMID 32030632)
- the compound results in decreased cellular metabolic process, in A549 Cells (PMID 32030632)
- the compound results in decreased cellular metabolic process, in Blood Cells (PMID 31934280)
- the compound results in decreased cellular metabolic process, in U937 Cells (PMID 35964836)
- the compound results in decreased cellular metabolic process, in Fetus, Lung, Cell Line (PMID 38703806)
- the compound results in increased cellular metabolic process, in Bronchi, Epithelial Cells, Cell Line, Transformed (PMID 22447124)
- the compound results in increased cellular metabolic process, in Mammary Glands, Human, Epithelial Cells, Cell Line, Transformed (PMID 38485781)
- benzyloxycarbonylvalyl-alanyl-aspartyl fluoromethyl ketone inhibits the reaction [[Arsenic Trioxide results in increased abundance of the compound] which results in decreased cellular metabolic process], in Neuroglia, Cell Line, Tumor, Spheroids, Cellular (PMID 23968587)
- Buthionine Sulfoximine promotes the reaction [[sodium the compound results in increased abundance of the compound] which results in decreased cellular metabolic process], in Neural Stem Cells (PMID 31272005)
- [CLIK 148 co-treated with [Arsenic Trioxide results in increased abundance of the compound]] results in decreased cellular metabolic process, in Neuroglia, Cell Line, Tumor (PMID 23968587)
- CTSL protein affects the reaction [[Arsenic Trioxide results in increased abundance of the compound] which results in decreased cellular metabolic process], in Neuroglia, Cell Line, Tumor (PMID 23968587)
- CTSL protein affects the reaction [[Arsenic Trioxide results in increased abundance of the compound] which results in decreased cellular metabolic process], in Neuroglia, Cell Line, Tumor, Spheroids, Cellular (PMID 23968587)
- Cyclosporine inhibits the reaction [the compound results in decreased cellular metabolic process], in U937 Cells (PMID 35964836)
- Deoxyglucose inhibits the reaction [the compound results in increased cellular metabolic process], in Mammary Glands, Human, Epithelial Cells, Cell Line, Transformed (PMID 38485781)
- [sodium the compound results in increased abundance of the compound] which results in decreased cellular metabolic process, in Neural Stem Cells (PMID 31272005)
- [sodium the compound results in increased abundance of the compound] which results in decreased cellular metabolic process, in U937 Cells (PMID 34453993)
- [sodium the compound results in increased abundance of the compound] which results in decreased cellular metabolic process, in Urinary Bladder, Epithelial Cells, Cell Line, Transformed (PMID 38630284)
- sodium selenide promotes the reaction [the compound results in decreased cellular metabolic process], in Hepatocytes, Cell Line (PMID 34678219)
- Sodium Selenite promotes the reaction [the compound results in decreased cellular metabolic process], in Hepatocytes, Cell Line (PMID 34678219)
- SQSTM1 protein affects the reaction [the compound results in increased cellular metabolic process], in Mammary Glands, Human, Epithelial Cells, Cell Line, Transformed (PMID 38485781)
- Topotecan inhibits the reaction [the compound results in increased cellular metabolic process], in Bronchi, Epithelial Cells, Cell Line, Transformed (PMID 22447124)
- [[Proanthocyanidins affects cellular response to arsenic-containing substance] which affects the metabolism of Arsenic Trioxide] which results in decreased abundance of the compound, in Hepatocytes, Cell Line (PMID 31355259)
- Acetylcysteine inhibits the reaction [[the compound affects detection of oxidative stress] which results in increased cellular response to DNA damage stimulus], in Bronchi, Epithelial Cells, Cell Line (PMID 32030632)
- Acetylcysteine inhibits the reaction [the compound results in increased cellular response to DNA damage stimulus], in Bronchi, Epithelial Cells, Cell Line (PMID 32030632)
- [the compound affects detection of oxidative stress] which results in increased cellular response to DNA damage stimulus, in Bronchi, Epithelial Cells, Cell Line (PMID 32030632)
- the compound results in increased cellular response to DNA damage stimulus, in Bronchi, Epithelial Cells, Cell Line (PMID 32030632)
- NFE2L2 protein inhibits the reaction [the compound results in increased cellular response to DNA damage stimulus], in Bronchi, Epithelial Cells, Cell Line (PMID 32030632)
- Acetylcysteine inhibits the reaction [the compound results in increased cellular response to radiation], in Cell Line, Tumor (PMID 28739695)
- the compound results in increased cellular response to radiation, in Neuroglia, Cell Line, Tumor (PMID 28739695)
- the compound results in increased cellular response to radiation, in HCT116 Cells (PMID 28739695)
- BRCA2 promotes the reaction [the compound results in increased cellular response to radiation], in Cell Line, Tumor (PMID 28739695)
- the compound results in increased chromatin remodeling, in Keratinocytes, Cells, Cultured (PMID 25281835)
- [the compound results in increased chromatin remodeling] which affects the folding of MIR34A promoter, in Keratinocytes, Cells, Cultured (PMID 25281835)
- [sodium the compound results in increased abundance of the compound] which results in increased chromatin remodeling, in U937 Cells (PMID 34453993)
- [Arsenic Trioxide results in increased abundance of the compound] which results in increased cysteine-type endopeptidase activity, in Neuroglia, Cell Line, Tumor, Spheroids, Cellular (PMID 23968587)
- benzyloxycarbonylvalyl-alanyl-aspartyl fluoromethyl ketone inhibits the reaction [[Arsenic Trioxide results in increased abundance of the compound] which results in increased cysteine-type endopeptidase activity], in Neuroglia, Cell Line, Tumor, Spheroids, Cellular (PMID 23968587)
- Acetylcysteine inhibits the reaction [[the compound affects detection of oxidative stress] which results in increased abundance of Reactive Oxygen Species], in Bronchi, Epithelial Cells, Cell Line, Intracellular Space (PMID 32030632)
- the compound affects detection of oxidative stress, in Bronchi, Epithelial Cells, Cell Line (PMID 32030632)
- [the compound affects detection of oxidative stress] which results in increased abundance of Reactive Oxygen Species, in Bronchi, Epithelial Cells, Cell Line, Intracellular Space (PMID 32030632)
- the compound results in increased detection of oxidative stress, in HeLa Cells (PMID 22240577)
- [the compound results in increased detection of oxidative stress] which affects the localization of G3BP1 protein, in HeLa Cells (PMID 22240577)

Compound: arsenite (MeSH C015001)
